Pathway figure: Cell functions of K6, K16, and K17
Paper: Keratins 6, 16, and 17 in Health and Disease: A Summary of Recent Findings. Daniil D. Romashin, et al. Curr Issues Mol Biol. 2024 Aug;46(8). PMC11352355, F2
Possible Homo sapiens genes, matched automatically to the figure's text: EGFR, STAT1, STAT3, IFNG, IL22, KRT16, AIRE, HMGN2, H2AX, MTOR

Caption: The cell functions of K6, K16, and K17. Damaged keratinocytes release various DAMPs, which induce the expression of K6/16/17 by activating the AP-1, NFkB, Nrf2, MAPK (ERK1/2 and p38) pathways. Altered expression of K17 promotes the secretion of Th1 cytokines (IFNγ, IL17A, and IL22) that maintain K6/16/17 expression through an autoimmune feedback loop. Keratin 17 regulates cell growth and proliferation by binding to the 14-3-3σ/AKT/mTOR pathway and STAT3 phosphorylation. When located in the nucleus, keratin 17 is involved in the DNA damage response by interacting with various DNA damage response proteins, including Aire, hnRNPK, H2AX, DNA-PKcs, 53BP1, and HMGN2. Keratin 16 modulates the secretion of DAMPs through the MAPK and EGFR signaling pathways and plays a role in maintaining the redox balance by interacting with the Nrf2 signaling pathway. Keratins K6 and K16 also play a role in regulating the morphology and functions of mitochondria. Keratin 6 is involved in regulating cell adhesion by directly interacting with myosin IIA and desmosomal proteins, which provide the mechanical properties necessary for wound healing
